Pathway: glycerol degradation via glycerol kinase pathway
Organism: Actinobacillus pleuropneumoniae serotype 5b (strain L20)

Class: Polyol metabolism

Sub-pathway: glycerone phosphate from sn-glycerol 3-phosphate (anaerobic route)
Step 1 of 1: Anaerobic glycerol-3-phosphate dehydrogenase subunit B, gene glpB (APL_0380), UniProt A3MZ98, EC 1.1.5.3
  a quinone + sn-glycerol 3-phosphate = dihydroxyacetone phosphate + a quinol [RHEA:18977]
  Cofactors: FMN
  Function: Conversion of glycerol 3-phosphate to dihydroxyacetone. Uses fumarate or nitrate as electron acceptor.
  Evidence for the pathway: by sequence model
